MNXR117853: ethylbenzene:(acceptor) oxidoreductase

Reaction: ethylbenzene (MNXM2120) + Acceptor (MNXM8975) + H2O (WATER) = a reduced two electron carrier (MNXM36) + (S)-1-phenylethanol (MNXM730053)
Not balanced or not checked.
EC numbers: 1.17.99.2 (ethylbenzene hydroxylase)

The same reaction in each source database:
- MetaCyc RXN-1301: ethylbenzene + H2O + an oxidized electron carrier => (S)-1-phenylethanol + a reduced two electron carrier
- ModelSEED rxn23312 (ethylbenzene:(acceptor) oxidoreductase; RXN-1301.c; ethylbenzene dehydrogenase; ethylbenzene hydroxylase; ethylbenzene:acceptor oxidoreductase): H2O + Ethylenzene + Acceptor = (S)-1-Phenylethanol + Donor-H2
- ModelSEED rxn23313 (ethylbenzene:(acceptor) oxidoreductase; RXN-1301.p; ethylbenzene dehydrogenase; ethylbenzene hydroxylase; ethylbenzene:acceptor oxidoreductase): H2O + Ethylenzene + Acceptor = (S)-1-Phenylethanol + Donor-H2
